Arsenic (part 6 of 6)
Rattus norvegicus, Comparative Toxicogenomics Database, MeSH D001151

- Lithium Chloride inhibits the reaction [[sodium arsenite results in increased abundance of Arsenic] which results in increased positive regulation of hippocampal neuron apoptotic process], in Hippocampus, Neurons (PMID 35993674)
- [sodium arsenite results in increased abundance of Arsenic] which results in increased positive regulation of hippocampal neuron apoptotic process, in Hippocampus, Neurons (PMID 35993674)
- [Arsenic co-treated with Cadmium co-treated with Lead] results in increased positive regulation of inflammatory response, in Cerebral Cortex (PMID 25288670)
- Arsenic results in decreased positive regulation of malate dehydrogenase (decarboxylating) (NADP+) activity, in Mitochondria, Liver (PMID 24295472)
- Ascorbic Acid inhibits the reaction [Arsenic results in decreased positive regulation of malate dehydrogenase (decarboxylating) (NADP+) activity], in Mitochondria, Liver (PMID 24295472)
- diallyl trisulfide inhibits the reaction [Arsenic results in decreased positive regulation of malate dehydrogenase (decarboxylating) (NADP+) activity], in Mitochondria, Liver (PMID 24295472)
- Arsenic results in decreased positive regulation of mitochondrial electron transport, NADH to ubiquinone, in Liver, Submitochondrial Particles (PMID 24295472)
- Ascorbic Acid inhibits the reaction [Arsenic results in decreased positive regulation of mitochondrial electron transport, NADH to ubiquinone], in Liver, Submitochondrial Particles (PMID 24295472)
- diallyl trisulfide inhibits the reaction [Arsenic results in decreased positive regulation of mitochondrial electron transport, NADH to ubiquinone], in Liver, Submitochondrial Particles (PMID 24295472)
- Arsenic results in increased positive regulation of mitochondrial membrane permeability, in Mitochondria, Liver (PMID 24295472)
- Ascorbic Acid inhibits the reaction [Arsenic results in increased positive regulation of mitochondrial membrane permeability], in Mitochondria, Liver (PMID 24295472)
- diallyl trisulfide inhibits the reaction [Arsenic results in increased positive regulation of mitochondrial membrane permeability], in Mitochondria, Liver (PMID 24295472)
- Arsenic results in decreased positive regulation of mitochondrial membrane potential, in Mitochondria, Liver (PMID 24295472)
- Ascorbic Acid inhibits the reaction [Arsenic results in decreased positive regulation of mitochondrial membrane potential], in Mitochondria, Liver (PMID 24295472)
- diallyl trisulfide inhibits the reaction [Arsenic results in decreased positive regulation of mitochondrial membrane potential], in Mitochondria, Liver (PMID 24295472)
- Arsenic results in increased positive regulation of mRNA alternative polyadenylation, in Liver, Cell Line, Tumor (PMID 37021545)
- [[Oxygen deficiency co-treated with Arsenic] results in decreased expression of SLBP protein] which results in increased positive regulation of mRNA alternative polyadenylation, in Liver, Cell Line, Tumor (PMID 37021545)
- Arsenic results in decreased positive regulation of multicellular organism growth (PMID 24348802)
- Grape Seed Extract inhibits the reaction [Arsenic results in decreased positive regulation of multicellular organism growth] (PMID 24348802)
- Arsenic results in increased positive regulation of neuron apoptotic process, in Hippocampus, Neurons (PMID 28903487)
- BDNF protein inhibits the reaction [Arsenic results in increased positive regulation of neuron apoptotic process], in Hippocampus, Neurons (PMID 28903487)
- [NOG protein binds to and results in decreased activity of BMP2 protein] inhibits the reaction [Arsenic results in increased positive regulation of neuron apoptotic process], in Hippocampus, Neurons (PMID 28903487)
- staurosporine aglycone inhibits the reaction [NOG protein inhibits the reaction [Arsenic results in increased positive regulation of neuron apoptotic process]], in Hippocampus, Neurons (PMID 28903487)
- Arsenic results in increased positive regulation of nitric oxide biosynthetic process, in Mitochondria, Liver (PMID 24295472)
- Ascorbic Acid inhibits the reaction [Arsenic results in increased positive regulation of nitric oxide biosynthetic process], in Mitochondria, Liver (PMID 24295472)
- diallyl trisulfide inhibits the reaction [Arsenic results in increased positive regulation of nitric oxide biosynthetic process], in Mitochondria, Liver (PMID 24295472)
- Arsenic results in decreased positive regulation of P-type sodium:potassium-exchanging transporter activity, in Mitochondria, Liver (PMID 24295472)
- Ascorbic Acid inhibits the reaction [Arsenic results in decreased positive regulation of P-type sodium:potassium-exchanging transporter activity], in Mitochondria, Liver (PMID 24295472)
- diallyl trisulfide inhibits the reaction [Arsenic results in decreased positive regulation of P-type sodium:potassium-exchanging transporter activity], in Mitochondria, Liver (PMID 24295472)
- Arsenic results in increased positive regulation of reactive oxygen species biosynthetic process, in Mitochondria, Liver (PMID 24295472)
- Arsenic results in increased positive regulation of reactive oxygen species biosynthetic process, in Kidney (PMID 24348802)
- Ascorbic Acid inhibits the reaction [Arsenic results in increased positive regulation of reactive oxygen species biosynthetic process], in Mitochondria, Liver (PMID 24295472)
- diallyl trisulfide inhibits the reaction [Arsenic results in increased positive regulation of reactive oxygen species biosynthetic process], in Mitochondria, Liver (PMID 24295472)
- Grape Seed Extract inhibits the reaction [Arsenic results in increased positive regulation of reactive oxygen species biosynthetic process], in Kidney (PMID 24348802)
- Arsenic results in decreased positive regulation of succinate dehydrogenase activity, in Mitochondria, Liver (PMID 24295472)
- Ascorbic Acid inhibits the reaction [Arsenic results in decreased positive regulation of succinate dehydrogenase activity], in Mitochondria, Liver (PMID 24295472)
- diallyl trisulfide inhibits the reaction [Arsenic results in decreased positive regulation of succinate dehydrogenase activity], in Mitochondria, Liver (PMID 24295472)
- Arsenic inhibits the reaction [[Tetradecanoylphorbol Acetate results in increased positive regulation of superoxide anion generation] which results in increased abundance of Superoxides], in Lung, Macrophages, Alveolar (PMID 7537211)
- [calcium arsenate results in increased abundance of Arsenic] promotes the reaction [[Tetradecanoylphorbol Acetate results in increased positive regulation of superoxide anion generation] which results in increased abundance of Superoxides], in Lung, Macrophages, Alveolar (PMID 7537211)
- Arsenic results in decreased positive regulation of superoxide dismutase activity, in Mitochondria, Liver (PMID 24295472)
- Ascorbic Acid inhibits the reaction [Arsenic results in decreased positive regulation of superoxide dismutase activity], in Mitochondria, Liver (PMID 24295472)
- diallyl trisulfide inhibits the reaction [Arsenic results in decreased positive regulation of superoxide dismutase activity], in Mitochondria, Liver (PMID 24295472)
- [[calcium arsenate results in increased abundance of Arsenic] which results in increased positive regulation of tumor necrosis factor production] which results in increased secretion of TNF protein, in Lung, Macrophages, Alveolar (PMID 7537211)
- [sodium arsenite results in increased abundance of Arsenic] which results in increased protein hydroxylation, in Kidney (PMID 33026618)
- [sodium arsenite results in increased abundance of Arsenic] which results in increased protein hydroxylation, in Liver (PMID 33026618)
- [[sodium arsenite results in increased abundance of Arsenic] which results in increased protein hydroxylation] which results in increased abundance of Hydroxyproline, in Kidney (PMID 33026618)
- [[sodium arsenite results in increased abundance of Arsenic] which results in increased protein hydroxylation] which results in increased abundance of Hydroxyproline, in Liver (PMID 33026618)
- Arsenic results in increased protein oxidation, in Kidney (PMID 24348802)
- Arsenic results in increased protein oxidation, in Liver (PMID 25062976)
- diallyl trisulfide inhibits the reaction [Arsenic results in increased protein oxidation], in Liver (PMID 25062976)
- ferulic acid inhibits the reaction [[sodium arsenite results in increased abundance of Arsenic] which results in increased protein oxidation], in Heart (PMID 31584213)
- Grape Seed Extract inhibits the reaction [Arsenic results in increased protein oxidation], in Kidney (PMID 24348802)
- [sodium arsenite results in increased abundance of Arsenic] which results in increased protein oxidation, in Testis (PMID 36757007)
- [sodium arsenite results in increased abundance of Arsenic] which results in increased protein oxidation, in Heart (PMID 31584213)
- [sodium arsenite results in increased abundance of Arsenic] which results in increased protein oxidation, in Epididymis (PMID 36757007)
- Arsenic results in decreased P-type calcium transporter activity, in Liver (PMID 25062976)
- diallyl trisulfide inhibits the reaction [Arsenic results in decreased P-type calcium transporter activity], in Liver (PMID 25062976)
- Arsenic results in decreased P-type magnesium transporter activity, in Liver (PMID 25062976)
- diallyl trisulfide inhibits the reaction [Arsenic results in decreased P-type magnesium transporter activity], in Liver (PMID 25062976)
- Arsenic results in decreased P-type sodium:potassium-exchanging transporter activity, in Liver (PMID 25062976)
- diallyl trisulfide inhibits the reaction [Arsenic results in decreased P-type sodium:potassium-exchanging transporter activity], in Liver (PMID 25062976)
- Apigenin inhibits the reaction [[[Arsenic Trioxide results in increased abundance of Arsenic] which results in increased reactive oxygen species metabolic process] which results in increased abundance of Reactive Oxygen Species], in PC12 Cells, Intracellular Space (PMID 37730986)
- [Arsenic Trioxide results in increased abundance of Arsenic] which results in increased reactive oxygen species metabolic process, in PC12 Cells, Intracellular Space (PMID 37730986)
- [[Arsenic Trioxide results in increased abundance of Arsenic] which results in increased reactive oxygen species metabolic process] which results in increased abundance of Reactive Oxygen Species, in PC12 Cells, Intracellular Space (PMID 37730986)
- ferulic acid inhibits the reaction [[[sodium arsenite results in increased abundance of Arsenic] which affects reactive oxygen species metabolic process] which results in increased abundance of Reactive Oxygen Species], in Heart (PMID 31584213)
- [sodium arsenite results in increased abundance of Arsenic] which affects reactive oxygen species metabolic process, in Heart (PMID 31584213)
- [[sodium arsenite results in increased abundance of Arsenic] which affects reactive oxygen species metabolic process] which results in increased abundance of Reactive Oxygen Species, in Heart (PMID 31584213)
- [Arsenic co-treated with Cadmium co-treated with Lead] results in decreased regulation of blood-brain barrier permeability, in Blood-Brain Barrier (PMID 20829427)
- Arsenic affects regulation of blood pressure, in Tail (PMID 24218149)
- Melatonin inhibits the reaction [[sodium arsenite results in increased abundance of Arsenic] which affects regulation of blood pressure], in Tail (PMID 35598369)
- [sodium arsenite results in increased abundance of Arsenic] which affects regulation of blood pressure, in Tail (PMID 35598369)
- Arsenic affects regulation of mitochondrial membrane potential, in Spermatozoa, Mitochondria (PMID 36813806)
- fisetin inhibits the reaction [Arsenic affects regulation of mitochondrial membrane potential], in Spermatozoa, Mitochondria (PMID 36813806)
- [sodium arsenate results in increased abundance of Arsenic] which results in increased release of cytochrome c from mitochondria, in Liver, Mitochondria (PMID 36947368)
- [Sodium Fluoride co-treated with [sodium arsenate results in increased abundance of Arsenic]] results in increased release of cytochrome c from mitochondria, in Liver, Mitochondria (PMID 36947368)
- Sodium Fluoride inhibits the reaction [[sodium arsenate results in increased abundance of Arsenic] which results in increased release of cytochrome c from mitochondria], in Liver, Mitochondria (PMID 36947368)
- Arsenic results in decreased response to arsenic-containing substance, in Liver (PMID 36850985)
- [Arsenic Trioxide results in increased response to arsenic-containing substance] which results in increased abundance of Arsenic, in Heart (PMID 28494415)
- [Arsenic Trioxide results in increased response to arsenic-containing substance] which results in increased uptake of Arsenic, in Liver (PMID 27713174)
- Eugenol inhibits the reaction [[Arsenic Trioxide results in increased response to arsenic-containing substance] which results in increased abundance of Arsenic], in Heart (PMID 28494415)
- oxymatrine inhibits the reaction [[Arsenic Trioxide results in increased response to arsenic-containing substance] which results in increased uptake of Arsenic], in Liver (PMID 27713174)
- Acetaminophen promotes the reaction [Arsenic results in increased response to oxidative stress], in Kidney (PMID 21219961)
- Arsenic results in increased response to oxidative stress, in Kidney (PMID 21219961)
- [[sodium arsenite results in increased abundance of Arsenic] co-treated with [Sodium Fluoride results in increased abundance of Fluorides]] affects righting reflex (PMID 33609566)
- [sodium arsenite results in increased abundance of Arsenic] which affects seminiferous tubule development, in Seminiferous Tubules (PMID 33127376, 33171135)
- [[sodium arsenite results in increased abundance of Arsenic] which affects seminiferous tubule development] which affects spermatogenesis, in Seminiferous Tubules, Spermatozoa (PMID 33127376)
- Arsenic affects spermatid development, in Testis, Spermatids (PMID 34352348)
- [sodium arsenite results in increased abundance of Arsenic] which affects spermatid development, in Epididymis, Spermatids (PMID 38798119)
- [[sodium arsenite results in increased abundance of Arsenic] which affects spermatid development] which affects sperm flagellum, in Epididymis, Spermatids (PMID 38798119)
- [[sodium arsenite results in increased abundance of Arsenic] which affects spermatid development] which affects sperm head, in Epididymis, Spermatids (PMID 38798119)
- Arsenic results in decreased spermatogenesis, in Testis, Spermatogonia (PMID 36813806)
- Arsenic results in decreased spermatogenesis, in Testis, Spermatocytes (PMID 36813806)
- Arsenic results in decreased spermatogenesis, in Testis, Spermatids (PMID 36813806)
- fisetin inhibits the reaction [Arsenic results in decreased spermatogenesis], in Epididymis, Spermatozoa (PMID 36813806)
- fisetin inhibits the reaction [Arsenic results in decreased spermatogenesis], in Testis, Spermatogonia (PMID 36813806)
- fisetin inhibits the reaction [Arsenic results in decreased spermatogenesis], in Testis, Spermatocytes (PMID 36813806)
- fisetin inhibits the reaction [Arsenic results in decreased spermatogenesis], in Testis, Spermatids (PMID 36813806)
- [sodium arsenite results in increased abundance of Arsenic] which affects spermatogenesis, in Seminiferous Tubules, Spermatozoa (PMID 36757007)
- [sodium arsenite results in increased abundance of Arsenic] which affects spermatogenesis, in Epididymis, Spermatozoa (PMID 36757007)
- [sodium arsenite results in increased abundance of Arsenic] which affects spermatogenesis, in Testis, Spermatids (PMID 36757007)
- [sodium arsenite results in increased abundance of Arsenic] which results in decreased spermatogenesis, in Epididymis, Spermatozoa (PMID 38798119)
- Arsenic results in decreased sperm motility, in Epididymis, Spermatozoa (PMID 34352348)
- Arsenic results in decreased sperm motility, in Spermatozoa (PMID 36813806)
- fisetin inhibits the reaction [Arsenic results in decreased sperm motility], in Spermatozoa (PMID 36813806)
- [sodium arsenite results in increased abundance of Arsenic] which results in decreased sperm motility, in Spermatozoa (PMID 36757007)
- [sodium arsenite results in increased abundance of Arsenic] which results in decreased sperm motility, in Epididymis, Spermatozoa (PMID 38798119)
- [sodium arsenate results in increased abundance of Arsenic] which results in decreased succinate dehydrogenase activity, in Liver (PMID 36947368)
- [Sodium Fluoride co-treated with [sodium arsenate results in increased abundance of Arsenic]] results in decreased succinate dehydrogenase activity, in Liver (PMID 36947368)
- Sodium Fluoride inhibits the reaction [[sodium arsenate results in increased abundance of Arsenic] which results in decreased succinate dehydrogenase activity], in Liver (PMID 36947368)
- [sodium arsenite results in increased abundance of Arsenic] which results in decreased succinate dehydrogenase (ubiquinone) activity, in Heart (PMID 37906532)
- sulforaphane inhibits the reaction [[sodium arsenite results in increased abundance of Arsenic] which results in decreased succinate dehydrogenase (ubiquinone) activity], in Heart (PMID 37906532)
- Bosentan inhibits the reaction [[sodium arsenite results in increased abundance of Arsenic] which results in increased superoxide anion generation], in Kidney (PMID 33026618)
- Bosentan inhibits the reaction [[sodium arsenite results in increased abundance of Arsenic] which results in increased superoxide anion generation], in Liver (PMID 33026618)
- [sodium arsenite results in increased abundance of Arsenic] which results in increased superoxide anion generation, in Kidney (PMID 33026618)
- [sodium arsenite results in increased abundance of Arsenic] which results in increased superoxide anion generation, in Liver (PMID 33026618)
- Acetylcysteine inhibits the reaction [[sodium arsenite results in increased abundance of Arsenic] which results in decreased superoxide dismutase activity], in Uterus (PMID 32402895)
- Acetylcysteine inhibits the reaction [[sodium arsenite results in increased abundance of Arsenic] which results in decreased superoxide dismutase activity], in Ovary (PMID 32402895)
- Apigenin inhibits the reaction [[Arsenic Trioxide results in increased abundance of Arsenic] which results in decreased superoxide dismutase activity], in PC12 Cells (PMID 37730986)
- [Arsenic co-treated with quinalphos] results in decreased superoxide dismutase activity, in Kidney (PMID 32270456)
- Arsenic results in decreased superoxide dismutase activity, in Serum (PMID 30324125)
- Arsenic results in decreased superoxide dismutase activity, in Testis (PMID 36813806)
- Arsenic results in decreased superoxide dismutase activity, in Liver (PMID 25062976, 36850985)
- Arsenic results in decreased superoxide dismutase activity (PMID 36528894)
- [Arsenic Trioxide results in increased abundance of Arsenic] which results in decreased superoxide dismutase activity, in PC12 Cells (PMID 37730986)
- Buthionine Sulfoximine inhibits the reaction [Arsenic results in decreased superoxide dismutase activity] (PMID 36528894)
- diallyl trisulfide inhibits the reaction [Arsenic results in decreased superoxide dismutase activity], in Liver (PMID 25062976)
- ferulic acid inhibits the reaction [[sodium arsenite results in increased abundance of Arsenic] which results in decreased superoxide dismutase activity], in Heart (PMID 31584213)
- fisetin inhibits the reaction [Arsenic results in decreased superoxide dismutase activity], in Testis (PMID 36813806)
- nobiletin inhibits the reaction [Arsenic results in decreased superoxide dismutase activity], in Liver (PMID 36850985)
- Plant Extracts inhibits the reaction [Arsenic results in decreased superoxide dismutase activity], in Serum (PMID 30324125)
- [sodium arsenite results in increased abundance of Arsenic] which affects superoxide dismutase activity, in Testis (PMID 36757007)
- [sodium arsenite results in increased abundance of Arsenic] which results in decreased superoxide dismutase activity, in Testis (PMID 33127376, 33171135)
- [sodium arsenite results in increased abundance of Arsenic] which results in decreased superoxide dismutase activity, in Uterus (PMID 32402895)
- [sodium arsenite results in increased abundance of Arsenic] which results in decreased superoxide dismutase activity, in Ovary (PMID 32402895)
- [sodium arsenite results in increased abundance of Arsenic] which results in decreased superoxide dismutase activity, in Kidney (PMID 36822304)
- [sodium arsenite results in increased abundance of Arsenic] which results in decreased superoxide dismutase activity, in Heart (PMID 31584213, 37906532)
- [sodium arsenite results in increased abundance of Arsenic] which results in decreased superoxide dismutase activity, in Prostate (PMID 38909693)
- [sodium arsenite results in increased abundance of Arsenic] which results in increased superoxide dismutase activity, in Brain (PMID 35307918)
- [sodium arsenite results in increased abundance of Arsenic] which results in increased superoxide dismutase activity, in Epididymis (PMID 36757007)
- Succimer inhibits the reaction [[sodium arsenite results in increased abundance of Arsenic] which results in decreased superoxide dismutase activity], in Uterus (PMID 32402895)
- Succimer inhibits the reaction [[sodium arsenite results in increased abundance of Arsenic] which results in decreased superoxide dismutase activity], in Ovary (PMID 32402895)
- sulforaphane inhibits the reaction [[sodium arsenite results in increased abundance of Arsenic] which results in decreased superoxide dismutase activity], in Heart (PMID 37906532)
- zingerone inhibits the reaction [[sodium arsenite results in increased abundance of Arsenic] which results in decreased superoxide dismutase activity], in Kidney (PMID 36822304)
- Melatonin inhibits the reaction [[sodium arsenite results in increased abundance of Arsenic] which results in decreased superoxide metabolic process], in Liver (PMID 38229313)
- [sodium arsenite results in increased abundance of Arsenic] which results in decreased superoxide metabolic process, in Liver (PMID 38229313)
- Arsenic affects testosterone biosynthetic process, in Plasma (PMID 36813806)
- [Arsenic affects testosterone biosynthetic process] which results in decreased abundance of Testosterone, in Plasma (PMID 36813806)
- fisetin inhibits the reaction [[Arsenic affects testosterone biosynthetic process] which results in decreased abundance of Testosterone], in Plasma (PMID 36813806)
- [sodium arsenite results in increased abundance of Arsenic] which affects testosterone biosynthetic process, in Serum (PMID 33127376)
- [[sodium arsenite results in increased abundance of Arsenic] which affects testosterone biosynthetic process] which results in increased abundance of Testosterone, in Serum (PMID 33127376)
- [sodium arsenite results in increased abundance of Arsenic] which results in decreased testosterone secretion, in Serum (PMID 33171135)
- [Cadmium co-treated with Lead co-treated with Arsenic co-treated with Mercury co-treated with Chromium co-treated with Nickel] affects thyroid hormone metabolic process, in Serum (PMID 38797200)
- [[Cadmium co-treated with Lead co-treated with Arsenic co-treated with Mercury co-treated with Chromium co-treated with Nickel] affects thyroid hormone metabolic process] which affects the abundance of Thyroxine, in Serum (PMID 38797200)
- [[Cadmium co-treated with Lead co-treated with Arsenic co-treated with Mercury co-treated with Chromium co-treated with Nickel] affects thyroid hormone metabolic process] which affects the abundance of Triiodothyronine, in Serum (PMID 38797200)
- Arsenic affects triglyceride metabolic process, in Plasma (PMID 36813806)
- [Arsenic affects triglyceride metabolic process] which results in increased abundance of Triglycerides, in Plasma (PMID 36813806)
- fisetin inhibits the reaction [[Arsenic affects triglyceride metabolic process] which results in increased abundance of Triglycerides], in Plasma (PMID 36813806)
- [sodium arsenite results in increased abundance of Arsenic] which affects triglyceride metabolic process, in Heart (PMID 37906532)
- [[sodium arsenite results in increased abundance of Arsenic] which affects triglyceride metabolic process] which results in increased abundance of Triglycerides, in Heart (PMID 37906532)
- sulforaphane inhibits the reaction [[[sodium arsenite results in increased abundance of Arsenic] which affects triglyceride metabolic process] which results in increased abundance of Triglycerides], in Heart (PMID 37906532)
- [sodium arsenite results in increased abundance of Arsenic] which results in increased ubiquinol-cytochrome-c reductase activity, in Heart (PMID 37906532)
- sulforaphane inhibits the reaction [[sodium arsenite results in increased abundance of Arsenic] which results in increased ubiquinol-cytochrome-c reductase activity], in Heart (PMID 37906532)
- Arsenic results in decreased urate metabolic process, in Plasma (PMID 24348802)
- [Arsenic results in decreased urate metabolic process] which results in increased abundance of Urea, in Plasma (PMID 24348802)
- Bosentan inhibits the reaction [[[sodium arsenite results in increased abundance of Arsenic] which affects urate metabolic process] which results in increased abundance of Uric Acid], in Serum (PMID 33026618)
- Grape Seed Extract inhibits the reaction [Arsenic results in decreased urate metabolic process], in Plasma (PMID 24348802)
- Grape Seed Extract inhibits the reaction [[Arsenic results in decreased urate metabolic process] which results in increased abundance of Urea], in Plasma (PMID 24348802)
- [sodium arsenite results in increased abundance of Arsenic] which affects urate metabolic process, in Serum (PMID 33026618)
- [[sodium arsenite results in increased abundance of Arsenic] which affects urate metabolic process] which results in increased abundance of Uric Acid, in Serum (PMID 33026618)
- Bosentan inhibits the reaction [[[sodium arsenite results in increased abundance of Arsenic] which affects urea metabolic process] which results in increased abundance of Urea], in Serum (PMID 33026618)
- [sodium arsenite results in increased abundance of Arsenic] which affects urea metabolic process, in Serum (PMID 33026618, 36822304)
- [[sodium arsenite results in increased abundance of Arsenic] which affects urea metabolic process] which results in increased abundance of Urea, in Serum (PMID 33026618, 36822304)
- zingerone inhibits the reaction [[[sodium arsenite results in increased abundance of Arsenic] which affects urea metabolic process] which results in increased abundance of Urea], in Serum (PMID 36822304)
- Arsenic results in increased vacuole organization, in Liver (PMID 25062976)
- diallyl trisulfide inhibits the reaction [Arsenic results in increased vacuole organization], in Liver (PMID 25062976)
- Melatonin inhibits the reaction [[sodium arsenite results in increased abundance of Arsenic] promotes the reaction [Phenylephrine results in increased vasoconstriction]], in Aorta (PMID 35598369)
- Melatonin inhibits the reaction [[sodium arsenite results in increased abundance of Arsenic] promotes the reaction [Potassium Chloride results in increased vasoconstriction]], in Aorta (PMID 35598369)
- [sodium arsenite results in increased abundance of Arsenic] promotes the reaction [Phenylephrine results in increased vasoconstriction], in Aorta (PMID 35598369)
- [sodium arsenite results in increased abundance of Arsenic] promotes the reaction [Potassium Chloride results in increased vasoconstriction], in Aorta (PMID 35598369)
- Melatonin inhibits the reaction [[sodium arsenite results in increased abundance of Arsenic] inhibits the reaction [Acetylcholine results in increased vasodilation]], in Aorta (PMID 35598369)
- [sodium arsenite results in increased abundance of Arsenic] inhibits the reaction [Acetylcholine results in increased vasodilation], in Aorta (PMID 35598369)
- Arsenic affects vitamin E metabolic process, in Liver (PMID 25062976)
- [Arsenic affects vitamin E metabolic process] which results in decreased abundance of Vitamin E, in Liver (PMID 25062976)
- diallyl trisulfide inhibits the reaction [[Arsenic affects vitamin E metabolic process] which results in decreased abundance of Vitamin E], in Liver (PMID 25062976)
